GLO4 (SGD:S000005566)
Organism: Saccharomyces cerevisiae S288C
Type: Gene Ontology causal activity model

Annotated activities:
- GLO4 has hydroxyacylglutathione hydrolase activity; input (R)-S-lactoylglutathione [direct assay: PMID 9261170]
- GLO4 acts in methylglyoxal catabolic process [genetic interaction: PMID 9261170]
- GLO4 has zinc ion binding [automatically integrated combinatorial: PMID 30358795]
Other statements:
- (R)-S-lactoylglutathione
- GLO4 (located in mitochondrial matrix) [direct assay: PMID 9261170]
- GLO4 (located in mitochondrion) [high throughput direct assay: PMID 24769239]